SynGO synapse annotation of Neto1
Organism: Mus musculus
Type: Gene Ontology causal activity model
Rationale: Fig.3: "Loss of NETO1 leads to impaired GluK1c delivery to distal axons" Fig.4: "NETO1 is required for tonic activity of KARs at CA3-CA1 synapse in the neonatal hippocampus" Fig.5: "NETO1 deficiency leads to loss of functional presynaptic KARs at immature CA3-CA1 synapses that is rescued with GluK1c overexpression in the area CA3" 9/7/2018 Pim - The data shows that there are less KARs at the presynaptic membrane (ePhys). Since the authors claim that the trafficking of the KARs into the axon is perturbed in Neto1-/- neurons, I have considered the reduced amounts of the NT receptor at the presynaptic membrane (term 'regulation of presynaptic membrane neurotransmitter receptor levels') as secondary and I decided not to make this annotation for Neto1.. Experimental description: - "Experiments were performed using wild-type (WT), Neto1 -/-, and Neto2 -/- (C57Bl/6NCrl) mice"
Gene products: Neto1

Annotated activities:
1. activity of Neto1 [cell-based assay, confocal microscopy, knockout, patch-clamp recording: PMID 28680963]
   part of: anterograde axonal transport of neurotransmitter receptor complex (occurs in Schaffer collateral - CA1 synapse) [PMID 28680963]